5 reactions in ModelSEED biochemistry, ordered through shared intermediates.

1. rxn02456 | ATP:1D-myo-inositol-1,3,4-trisphosphate 5-phosphotransferase | ATP + Inositol 1,3,4-trisphosphate <=> ADP + H+ + Inositol 1,3,4,5-tetrakisphosphate | EC 2.7.1.134, 2.7.1.159; dG'0 -5.7 +/- 0.4 kcal/mol (eQuilibrator)
2. rxn13344 | inositol-1,3,4,5-triphosphate 6-kinase, nucleus | ATP + Inositol 1,3,4,5-tetrakisphosphate <=> ADP + H+ + Inositol 1,3,4,5,6-pentakisphosphate | EC 2.7.1.151; dG'0 -7.3 +/- 0.4 kcal/mol (eQuilibrator)
3. rxn03519 | ATP:1D-myo-inositol 1,3,4,5,6-pentakisphosphate 2-phosphotransferase | ATP + Inositol 1,3,4,5,6-pentakisphosphate => ADP + H+ + Phytate | EC 2.7.1.158; dG'0 -8.8 +/- 0.4 kcal/mol (eQuilibrator)
4. rxn02457 | ATP:1D-myo-inositol-1,3,4-trisphosphate 6-phosphotransferase | ATP + Inositol 1,3,4-trisphosphate <=> ADP + H+ + Inositol 1,3,4,6-tetrakisphosphate | EC 2.7.1.159; dG'0 -5.7 +/- 0.4 kcal/mol (eQuilibrator)
5. rxn02489 | ATP:1D-myo-inositol-1,3,4,6-tetrakisphosphate 5-phosphotransferase | ATP + Inositol 1,3,4,6-tetrakisphosphate <=> ADP + H+ + Inositol 1,3,4,5,6-pentakisphosphate | EC 2.7.1.140; dG'0 -7.3 +/- 0.4 kcal/mol (eQuilibrator)

The MetaCyc pathway above is 1D-myo-inositol hexakisphosphate biosynthesis V (from Ins(1,3,4)P3).
Classes: Phytate Biosynthesis; Cyclitol Biosynthesis; Sugar Alcohol Biosynthesis; Sugar Derivative Biosynthesis; Secondary Metabolite Biosynthesis
Contained in: superpathway of 1D-myo-inositol hexakisphosphate biosynthesis (plants)